Thermodynamics of the reactions of phosphoenolpyruvate carboxykinase (GTP) (EC 4.1.1.32), NIST TECRDB

ITP(aq) + oxaloacetate(aq) + H2O(l) = IDP(aq) + phosphoenolpyruvate(aq) + carbon dioxide(aq)
  Wood H.G.; Davis J.J.; Lochm|ller H.; J. Biol. Chem.; 241 5692 (1966). Method: spectrophotometry and enzymatic assay. Buffer: Tris (0.010 mol dm-3) + HCl.
  - K' 1.7, T 298.15 K, pH 7.8, I 0.1 M, rating A
  - K' 0.5, T 298.15 K, pH 7.06, I 0.1 M, rating A
  - K' 0.71, T 298.15 K, pH 7.03, I 0.1 M, rating A
ITP(aq) + oxaloacetate(aq) + H2O(l) = IDP(aq) + phosphoenolpyruvate(aq) + carbon dioxide(aq)
  Utter M.F.; Kurahashi K.; J. Biol. Chem.; 207 821 (1954). Method: chromatography and enzymatic assay. Buffer: acetate (0.050 mol dm-3).
  - K' 12, T 303.15 K, pH 7.6, rating C